ZMYM5 (Homo sapiens): relations recorded in Comparative Toxicogenomics Database
This database curates links between chemicals and genes. Its gene-to-gene pairs are inferred by rule, often only because both genes are linked to the same chemical, so the cited papers may not show a direct effect.

ZMYM5 has its expression controlled by NOG [PMID 27188386]; PPARA [PMID 19710929].
ZMYM5 is affected by (-)-demecolcine [PMID 23649840]; Enterolactone [PMID 19167446]; N(alpha)-methyl-L-tryptophan [PMID 31054353]; acrolein [PMID 32699268]; aflatoxin M1 [PMID 30928695]; alpha-pinene [PMID 32699268]; atrazine [PMID 22378314]; cisplatin [PMID 27392435]; cobalt dichloride [PMID 19376846]; copper(II) sulfate [PMID 19549813]; coumestrol [PMID 19167446]; crocidolite asbestos [PMID 18687144]; cyclosporin A [PMID 20106945, 25562108]; cylindrospermopsin [PMID 24921660]; diazinon [PMID 22964155]; dorsomorphin [PMID 27188386]; endosulfan [PMID 26615145]; ethyl methanesulfonate [PMID 23649840]; mercury dichloride [PMID 27188386]; methyl methanesulfonate [PMID 23649840]; methylmercury chloride [PMID 28001369]; naphthoquinone [PMID 23811387]; ozone [PMID 32699268]; phenobarbital [PMID 19159669, 23091169]; pirinixic acid [PMID 19710929].
ZMYM5 is affected by sodium arsenite [PMID 28595984, 34032870]; sunitinib [PMID 31533062]; testosterone enanthate [PMID 17440010]; trichostatin A [PMID 24935251, 26272509, 27188386]; tunicamycin [PMID 22378314]; urethane [PMID 28818685]; valproic acid [PMID 24935251, 28001369, 29154799]; volatile organic compound [PMID 32699268]; vorinostat [PMID 27188386].